Regulated entity: ATP10A-CDC50A P4-ATPase complex
Type: complex
Organism: Homo sapiens
Identifier: SIGNOR-C677
Members: ATP10A, TMEM30A

Curated causal relations that act on it:
- ATP10A (Phospholipid-transporting ATPase VA) is a component of ATP10A-CDC50A P4-ATPase complex (complex).
  Evidence (PMID 30509129; Homo sapiens): P4-ATPases, a subfamily of the P-type ATPase super-family, are conserved in all eukaryotes (Table 1) (33, 34). P4-ATPases form heteromeric complexes with members of the CDC50 protein family. CDC50 proteins are reminiscent of the β-subunit of oligomeric P2C-ATPases such as Na+/K+ and H+/K+ pumps, another subfamily of the P-type ATPase superfamily (Fig. 1) (18, 35–38). Most human P4-ATPases form heterodimers with CDC50 proteins, which contain 2 transmembrane (TM) segments and a glycosylated exoplasmic domain (Fig. 1) (25, 29, 37, 39–41). Mammalian CDC50A and CDC50B seem to be expressed in many tissues, whereas CDC50C is specifically expressed in spermatocytes and spermatids
- TMEM30A (Cell cycle control protein 50A) is a component of ATP10A-CDC50A P4-ATPase complex (complex).
  Evidence (PMID 30509129; Homo sapiens): P4-ATPases, a subfamily of the P-type ATPase super-family, are conserved in all eukaryotes (Table 1) (33, 34). P4-ATPases form heteromeric complexes with members of the CDC50 protein family. CDC50 proteins are reminiscent of the β-subunit of oligomeric P2C-ATPases such as Na+/K+ and H+/K+ pumps, another subfamily of the P-type ATPase superfamily (Fig. 1) (18, 35–38). Most human P4-ATPases form heterodimers with CDC50 proteins, which contain 2 transmembrane (TM) segments and a glycosylated exoplasmic domain (Fig. 1) (25, 29, 37, 39–41). Mammalian CDC50A and CDC50B seem to be expressed in many tissues, whereas CDC50C is specifically expressed in spermatocytes and spermatids